A scenario is the conversion of a defined substrate into a defined product. Each reaction list is pooled over the scenarios named above it and their alternative paths, so a single conversion may use only some of its reactions.

Scenarios: Arabinose5P and UDP N acetylglucosamine to KDO2 Lipid A; Ribulose5P to Arabinose5P
  UDP-N-acetylglucosamine <=> UDP-N-acetyl-D-galactosamine (EC 5.1.3.2, 5.1.3.7)
  D-Arabinose5-phosphate <=> D-Ribulose5-phosphate (EC 5.3.1.13)
  H2O + Phosphoenolpyruvate + D-Arabinose5-phosphate => Phosphate + 3-Deoxy-D-manno-octulosonate8-phosphate (EC 2.5.1.55, 4.1.2.16)
  H2O + 3-Deoxy-D-manno-octulosonate8-phosphate <=> Phosphate + KDO (EC 3.1.3.45)
  CTP + KDO => PPi + CMP-KDO (EC 2.7.7.38)
  CMP-KDO + Lipid IV(A) => CMP + H+ + KDO-lipid IV(A) (EC 2.4.99.12)
  CMP-KDO + KDO-lipid IV(A) => CMP + H+ + kdo2-lipid iva (EC 2.4.99.13)
  H2O + UDP-2,3-bis(3-hydroxytetradecanoyl)glucosamine => 2 H+ + UMP + Lipid X (EC 3.6.1.54)
  UDP-2,3-bis(3-hydroxytetradecanoyl)glucosamine + Lipid X <=> UDP + H+ + Lipid A disaccharide (EC 2.4.1.182)
  ATP + Lipid A disaccharide <=> ADP + H+ + Lipid IV(A) (EC 2.7.1.130)
  UDP-2,3-bis(3-hydroxytetradecanoyl)glucosamine + ACP <=> UDP-3-O-(beta-hydroxymyristoyl)-D-glucosamine + HMA (EC 2.3.1.191)
  UDP-N-acetylglucosamine + H+ + HMA <=> UDP-3-O-(beta-hydroxymyristoyl)-N-acetylglucosamine + ACP (EC 2.3.1.129)
  H2O + UDP-3-O-(beta-hydroxymyristoyl)-N-acetylglucosamine <=> Acetate + UDP-3-O-(beta-hydroxymyristoyl)-D-glucosamine (EC 3.5.1.108)
  kdo2-lipid a + ACP <=> Lauroyl-KDO2-lipid IV(A) + Myristoyl-ACP (EC 2.3.1.-)
  Lauroyl-KDO2-lipid IV(A) + ACP <=> kdo2-lipid iva + Dodecanoyl-ACP (EC 2.3.1.-, 2.3.1.241)

These steps belong to the SEED subsystem KDO2-Lipid A biosynthesis.